Pathway figure: Regulation mechanism of secondary metabolites in safflower [149]
Paper: Research Progress of Genomics Applications in Secondary Metabolites of Medicinal Plants: A Case Study in Safflower. Zhihua Wu, et al. Int J Mol Sci. 2025 Apr;26(8). PMC12027854, F5
Candidate Homo sapiens genes, from OCR of the figure and alias matching: SLC35A2, UGT1A, UGT1A1, UGT1A2P, UGT1A3, UGT1A4, UGT1A5, UGT1A6, UGT1A7, UGT1A8, UGT1A9, UGT1A10, UGT1A11P, UGT1A12P, UGT1A13P, UGT2A1, UGT2A2, UGT2A3, UGT2B4, UGT2B7, UGT2B10, UGT2B11, UGT2B15, UGT2B17, UGT2B24P, UGT2B25P, UGT2B26P, UGT2B27P, UGT2B28, UGT2B29P, UGT3A1, UGT3A2, UGT8, CYP2B6, PAM, LRIT1, SHCBP1, LYST, PTPRF

Caption: Regulation mechanism of secondary metabolites in safflower [149]. The red-shaded box represents the methods of omics technologies, the grey-shaded box represents the impact of environmental factors on safflower, and the yellow-shaded box represents the biosynthetic pathway of flavonoids in safflower. Note: The enzyme names are abbreviated as follows: PAL, phenylalanine ammonia lyase; C4H, cinnamic acid 4-hydroxylase; 4CL, 4-coumarate: CoA ligase; CHS, chalcone synthase; UGT, UDP-glycosyltransferase; P450, cytochrome P450; IFS, isoflavone synthase; POD, peroxidase; CHI, chalcone isomerase; F3H, flavanone 3-hydroxylase; F3′H, flavanone 3′-hydroxylase; F3′5′H, flavanone 3′,5′-hydroxylase; DFR, dihydroflavonol 4-reductase; ANS, anthocyanidin synthase; OMT, O-methyl transferases; FLS, flavonol synthase; LAR, leucoanthocyanidin reductase; ANR, anthocyanidin reductase; FG2, flavonol-3-O-glucoside L-rhamnosyltransferase
